Pathway figure: Ag2Se quantum dots neurotoxicity: mitochondrial stress drives ferroptosis-dependent microglial inflammation
Paper: Ag2Se quantum dots neurotoxicity: mitochondrial stress drives ferroptosis-dependent microglial inflammation. Yongshuai Yao, et al. J Nanobiotechnology. 2026;24(NA). PMC13169796, F9

Caption: Schematic diagram of a putative adverse outcome pathway (AOP) for Ag2Se QDs induced neurotoxicity
